# 3-alpha(S)-Strictosidine <=> Corynantheal
KEGG reaction R08496

## Equation
3-alpha(S)-Strictosidine <=> Corynantheal

## Compounds
  3-alpha(S)-Strictosidine (C03470, C27H34N2O9)
  Corynantheal (C16735, C19H22N2O)

## Substrate-product pairs
  3-alpha(S)-Strictosidine / Corynantheal (RC02202)

## Pathways
  Biosynthesis of various alkaloids (map00996)

## Comment
  unclear reaction
  multi-step reaction
  incomplete reaction
